Organism: Escherichia coli K-12 MG1655
General function: protein transport
Specific function: Needed for flagellar regrowth and assembly.

Gene Ontology
Function: bacterial-type flagellum; bacterial-type flagellum organization; bacterial-type flagellum-dependent cell motility; cytoplasm; motor activity; protein transport

Protein: Flagellar assembly protein FliH (fliH, b1940, UniProt P31068)